MNXR174134: UDP-galactose-glycoprotein galactosyltransferase

Reaction: UDP + B-D-Gal-14-B-D-NAcGln-Glglycopeptides = UDP-alpha-D-galactose + CPD-8595
Not balanced or not checked.
EC numbers: 2.4.1.38 (beta-N-acetylglucosaminylglycopeptide beta-1,4-galactosyltransferase)

The same reaction in each source database:
- ModelSEED rxn17594 (UDP-galactose-glycoprotein galactosyltransferase; 2.4.1.38-RXN.c; GalT; UDP-galactose:N-acetyl-beta-D-glucosaminylglycopeptide 4-beta-galactosyltransferase; UDP-galactose:N-acetyl-beta-D-glucosaminylglycopeptide beta-1,4-galactosyltransferase; beta-N-acetyl-beta1-4-galactosyltransferase; beta-N-acetylglucosaminyl-glycopeptide beta-1,4-galactosyltransferase; beta-N-acetylglucosaminylglycopeptide beta-1,4-galactosyltransferase; glycoprotein 4-beta-galactosyl-transferase; glycoprotein beta-galactosyltransferase; thyroid galactosyltransferase; thyroid glycoprotein beta-galactosyltransferase; uridine diphosphogalactose-glycoprotein galactosyltransferase): UDP-galactose + CPD-8595 = UDP + H+ + B-D-Gal-14-B-D-NAcGln-Glglycopeptides
